probable chemotaxis transducer probable methyl accepting chemotaxis protein (PA1608)

Organism: Pseudomonas aeruginosa PAO1
Location: Cytoplasmic Membrane
General function: signal transduction, chemotaxis
Specific function: signal transducer activity